MNXR204496: reaction in the MetaNetX namespace

Reaction: cerivastatin [side 1] = cerivastatin [side 2]
Mass and charge balanced. Transport between compartments.

The same reaction in each source database:
- VMH CRVSitr: cerivastatin [cytosol] => cerivastatin [endoplasmic reticulum]
- VMH CRVStu: cerivastatin [extracellular] => cerivastatin [cytosol]
